MNXR177563: RXN-9742.c

Reaction: 2-hydroxylamino-4,6-dinitrotoluene = 2-methyl-1,5-dinitro-3-nitrosobenzene
Not balanced or not checked.

The same reaction in each source database:
- ModelSEED rxn25801 (RXN-9742.c): 2 H+ + 2-NO-4,6-dinitrotoluene = 2-Hydroxylamino-4,6-dinitrotoluene
